Ortholog: Mastadenovirus core-capsid bridging protein
KEGG ortholog K26007
Symbol: L2

[Pathways]
Virion - Adenovirus (map03267)

[Functional classification]
KEGG Orthology (KO) > Brite Hierarchies > Viral protein families > Viral proteins
Viral proteins > dsDNA viruses > Human adenovirus

[References]
Ishiko H et al. Novel human adenovirus causing nosocomial epidemic keratoconjunctivitis. J Clin Microbiol 46:2002-8 (2008) doi:10.1128/JCM.01835-07
Puntener D et al. Stepwise loss of fluorescent core protein V from human adenovirus during entry into cells. J Virol 85:481-96 (2011) doi:10.1128/JVI.01571-10
